Reaction: 3 CO2 (MNXM13) + 6 NADP(+) (MNXM5) + 3 acyl carrier protein + Octanoyl-ACP (n-C8:0ACP) (MNXM90185) + 3 H2O (WATER) = Acetyl-[pcp] (MNXM727672) + 3 carboxyacetyl-[acyl-carrier protein] (MNXM731937) + 6 NADPH (MNXM738702)
Not balanced or not checked.
Compounds:
- CO2 (MNXM13; chebi:16526), CO2, charge 0, SMILES O=C=O
- NADP(+) (MNXM5; chebi:58349), C21H25N7O17P3, charge -3, SMILES NC(=O)C1=CC=C[N+]([C@@H]2O[C@H](COP(=O)([O-])OP(=O)([O-])OC[C@H]3O[C@@H](N4C=NC5=C4N=CN=C5N)[C@H](OP(=O)([O-])[O-])[C@@H]3O)[C@@H](O)[C@H]2O)=C1
- acyl carrier protein (named as in the source reaction)
- Octanoyl-ACP (n-C8:0ACP) (MNXM90185; biggM:ocACP), C19H35N2O8PS*, charge -1, SMILES [*]OP(=O)([O-])OCC(C)(C)C(O)C(=O)NCCC(=O)NCCSC(=O)CCCCCCC
- H2O (WATER; mnx:WATER), H2O, charge 0, SMILES [H]O[H]
- Acetyl-[pcp] (MNXM727672; chebi:2410), C2H3OS*, charge 0, SMILES [*]SC(C)=O
- carboxyacetyl-[acyl-carrier protein] (MNXM731937; chebi:17330), C3H3O3S*, charge 0, SMILES [*]SC(=O)CC(=O)O
- NADPH (MNXM738702; chebi:57783), C21H26N7O17P3, charge -4, SMILES NC(=O)C1=CN([C@@H]2O[C@H](COP(=O)([O-])OP(=O)([O-])OC[C@H]3O[C@@H](N4C=NC5=C4N=CN=C5N)[C@H](OP(=O)([O-])[O-])[C@@H]3O)[C@@H](O)[C@H]2O)C=CC1

The same reaction in each source database:
- BiGG: 3 Acyl carrier protein + 3 CO2 CO2 + 3 H2O H2O + 6 Nicotinamide adenine dinucleotide phosphate + Octanoyl-ACP (n-C8:0ACP) = Acetyl-ACP + 9 H+ + 3 Malonyl-[acyl-carrier protein] + 6 Nicotinamide adenine dinucleotide phosphate - reduced

Names: Fatty acyl ACP synthase n C80ACP mitochondrial lumped reaction

Source identifiers: BiGG FAS80ACPm_L
MetaNetX MNXR99413
